Recon 2: Tryptophan metabolism
Organism: Homo sapiens
70 reactions and 51 genes.

- H+ + 5-hydroxykynurenine => CO2 + 5-Hydroxykynurenamine in the cytosol. 5-Hydroxykynurenamine decarboxy-lyase (EC 4.1.1.28), encoded by DDC.
- O2 + 5-Hydroxykynurenamine => Hydrogen peroxide + Ammonium + 4,6-Dihydroxyquinoline in the cytosol. 5-Hydroxykynurenamine:oxygen oxidoreductase(deaminating)(flavin-containing) (EC 1.4.3.4), encoded by (MAOA) or (MAOB). PMID 15035803, 8920635, 9653080.
- 2 Acetyl-CoA <=> CoA + Acetoacetyl-CoA in the cytosol. acetyl-CoA C-acetyltransferase (EC 2.3.1.9), encoded by KRT17. JLR- reversible form of ACACT1
- 2 Acetyl-CoA => CoA + Acetoacetyl-CoA in the mitochondrion. acetyl-CoA C-acetyltransferase, mitochondrial (EC 2.3.1.9), encoded by (HADHA) and (HADHB) or (ACAT1).
- H+ + NADH + Acetoacetyl-CoA <=> NAD+ + (S)-3-hydroxybutanoyl-CoA(4-) in the mitochondrion. 3-hydroxyacyl-CoA dehydrogenase (acetoacetyl-CoA) (mitochondria) (EC 1.1.1.35), encoded by (HSD17B10) or (HADH) or (HADHA) and (HADHB). PMID 17143551, 17143552. Same as EC 1.1.1.157 SAB mito. some physiological
- (S)-3-hydroxybutanoyl-CoA(4-) <=> H2O + crotonoyl-CoA(4-) in the mitochondrion. 3-hydroxyacyl-CoA dehydratase (3-hydroxybutanoyl-CoA) (mitochondria) (EC 4.2.1.17), encoded by (AUH) or (HADHA) and (HADHB) or (ECHS1). PMID 7558027.
- H+ + glutaryl-CoA(5-) + ubiquinone-10 <=> CO2 + crotonoyl-CoA(4-) + Ubiquinol-10 in the mitochondrion. Glutaryl-CoA:(acceptor) 2,3-oxidoreductase (decarboxylating) Fatty acid metabolism EC:1.3.99.7, encoded by GCDH. PMID 3081514.
- H2O + NAD+ + indol-3-ylacetaldehyde => 2 H+ + NADH + indole-3-acetate in the mitochondrion. aldehyde dehydrogenase (indole-3-acetaldehyde, NAD), mitochondrial (EC 1.5.1.12), encoded by (ALDH1B1) or (ALDH4A1) or (ALDH2) or (ALDH4A1). PMID 18983992, 18983993, 6377948. NCD. Presence of cytoplasmic and mitochondrial isozymes of human aldehyde dehydrogenase (E.C. 1.2.1.3). Genetic ref. 8621661 for Delta-1-pyrroline-5-carboxylate dehydrogenase
- H+ + glutaryl-CoA(5-) + FAD => CO2 + crotonoyl-CoA(4-) + FADH2 in the mitochondrion. glutaryl-CoA dehydrogenase (mitochondria) (EC 1.3.99.7), encoded by (GCDH) or (GCDH). SAB use of FAD is not certain
- H+ + NADH + Acetoacetyl-CoA <=> NAD+ + (S)-3-hydroxybutanoyl-CoA(4-) in the peroxisome. 3-hydroxyacyl-CoA dehydrogenase (acetoacetyl-CoA) (peroxisome) (EC 1.1.1.35), encoded by (EHHADH) or (HSD17B4). PMID 10319576, 11111079. Same as EC 1.1.1.157 SAB x
- (S)-3-hydroxybutanoyl-CoA(4-) <=> H2O + crotonoyl-CoA(4-) in the peroxisome. 3-hydroxyacyl-CoA dehydratase (3-hydroxybutanoyl-CoA) (perioxisome) (EC 4.2.1.17), encoded by (ECH1) or (EHHADH). PMID 7558027.
- H+ + L-tryptophan => CO2 + tryptaminium in the cytosol. L-Tryptophan decarboxy-lyase (EC 4.1.1.28), encoded by DDC. PMID 9924972.
- H2O + O2 + tryptaminium => Hydrogen peroxide + Ammonium + indol-3-ylacetaldehyde in the cytosol. Tryptamine:oxygen oxidoreductase(deaminating)(flavin-containing) (EC 1.4.3.4), encoded by (MAOB) or (AOC1) or (MAOA) or (AOC2) or (AOC2). PMID 15035803, 8920635, 9653080, 9924972.
- H2O + NAD+ + indol-3-ylacetaldehyde => 2 H+ + NADH + indole-3-acetate in the cytosol. aldehyde dehydrogenase (indole-3-acetaldehyde, NAD) (EC 1.2.1.3), encoded by (ALDH1A1) or (ALDH1A2) or (ALDH7A1) or (ALDH1A2) or (ALDH9A1) or (ALDH3A2) or (ALDH1A2). PMID 18983992, 18983993, 9884322. NCD. The formation rate of IAA from IAL was used to measure ALDH activity (9884322). Another ref. 2437936 for human blood aldehyde dehydrogenase
- S-Adenosyl-L-methionine + indole-3-acetate => S-Adenosyl-L-homocysteine + methyl indole-3-acetate in the cytosol. RE2133 (EC 2.1.1.6), no gene assigned. PMID 8527006.
- formaldehyde + tryptaminium <=> H2O + 1,2,3,4-tetrahydro-beta-carboline in the cytosol. RE2128, no gene assigned. PMID 8891913.
- O2 + 5,6,7,8-tetrahydrobiopterin + L-tryptophan => 5-hydroxy-L-tryptophan + 4a-hydroxytetrahydrobiopterin in the cytosol. L-Tryptophan,tetrahydrobiopterin:oxygen oxidoreductase (5-hydroxylating) (EC 1.14.16.4), encoded by (TPH1) or (TPH2). PMID 10727395, 12379098. SAB unlumped version of TRPHYDRO1
- H+ + 5-hydroxy-L-tryptophan => CO2 + serotonin(1+) in the cytosol. 5-Hydroxy-L-tryptophan decarboxy-lyase (EC 4.1.1.28), encoded by DDC. PMID 1540578.
- H2O + O2 + serotonin(1+) => Hydrogen peroxide + Ammonium + (5-hydroxyindol-3-yl)acetaldehyde in the cytosol. 5-Hydroxytryptamine:oxygen oxidoreductase(deaminating)(flavin-containing) (EC 1.4.3.4), encoded by (MAOA) or (MAOB). PMID 11134050, 15035803, 8920635, 9653080.
- H2O + O2 + (5-hydroxyindol-3-yl)acetaldehyde => Hydrogen peroxide + H+ + 5-Hydroxyindoleacetate in the cytosol. 5-Hydroxyindoleacetaldehyde:oxygen oxidoreductase (EC 1.2.3.1), encoded by AOX1. PMID 11306106. SAB questionable--balanced, but h2o2 production is based on an obscure comment in entrez
- S-Adenosyl-L-methionine + 5-Hydroxyindoleacetate => H+ + S-Adenosyl-L-homocysteine + 5-Methoxyindoleacetate in the cytosol. S-Adenosyl-L-methionine:N-acetylserotonin O-methyltransferase (EC 2.1.1.4), encoded by ASMT. PMID 7989373, 8397829, 8574683. SAB. Genetic and Biochemical
- H2O + NAD+ + (5-hydroxyindol-3-yl)acetaldehyde <=> 2 H+ + NADH + 5-Hydroxyindoleacetate in the cytosol. 5-Hydroxyindoleacetaldehyde:NAD+ oxidoreductase Tryptophan metabolism EC:1.2.1.3, encoded by ALDH3A2 or ALDH2 or ALDH1B1 or ALDH9A1 or ALDH7A1. PMID 8155713, 8605195.
- NADP+ + 5-hydroxytryptophol <=> H+ + NADPH + (5-hydroxyindol-3-yl)acetaldehyde in the cytosol. RE1711 (EC 1.1.1.1), no gene assigned. PMID 10336614.
- O2 + serotonin(1+) => Formyl-5-hydroxykynurenamine in the cytosol. 5-Hydroxytryptamine:oxygen 2,3-dioxygenase (indole-decyclizing) (EC 1.13.11.42), encoded by IDO1. PMID 1061163.
- serotonin(1+) + Acetyl-CoA => H+ + CoA + N-acetylserotonin in the cytosol. Acetyl-CoA:aralkylamine N-acetyltransferase (EC 2.3.1.87), encoded by AANAT. PMID 8661026.
- S-Adenosyl-L-methionine + N-acetylserotonin => H+ + S-Adenosyl-L-homocysteine + melatonin in the cytosol. S-Adenosyl-L-homocysteine:N-acetylserotonin O-methyltransferase (EC 2.1.1.4), encoded by ASMT. PMID 8397829.
- O2 + melatonin => Formyl-N-acetyl-5-methoxykynurenamine in the cytosol. Melatonin:oxygen 2,3-dioxygenase (indole-decyclizing) (EC 1.13.11.42), encoded by IDO1. PMID 4814344.
- Hydrogen peroxide + 2 Formyl-N-acetyl-5-methoxykynurenamine <=> H+ + CO2 + Formate + 2 N-acetyl-5-methoxykynuramine in the cytosol. RE2440, no gene assigned. PMID 12044950.
- H2O + N-formylanthranilate <=> H+ + Formate + anthranilate in the cytosol. N-Formylanthranilate amidohydrolase Tryptophan metabolism EC:3.5.1.9, encoded by AFMID. PMID 4140137, 4190298.
- O2 + H+ + NADPH + melatonin => H2O + NADP+ + 6-Hydroxymelatonin in the cytosol. Melatonin:NADP oxidoreductase (EC 1.14.14.1), encoded by (CYP2C19) or (CYP1A1) or (CYP1B1) or (CYP1A2). PMID 15616152. SAB made up name
- H2O + melatonin <=> 2 H+ + 6-Hydroxymelatonin in the cytosol. RE2426, no gene assigned. PMID 12044950.
- 4 H+ + 3 melatonin + 4 superoxide => 2 H2O + 3 Formyl-N-acetyl-5-methoxykynurenamine in the cytosol. RE2439, no gene assigned. PMID 12044950.
- H2O + melatonin <=> H+ + melatonin radical in the cytosol. RE2601, no gene assigned. PMID 12044950.
- H+ + melatonin radical => H2O + cyclic 3-hydroxymelatonin in the cytosol. RE2746, no gene assigned. PMID 12044950. Closed in the default model.
- S-Adenosyl-L-methionine + serotonin(1+) => H+ + S-Adenosyl-L-homocysteine + N-Methylserotonin in the cytosol. S-Adenosyl-L-methionine:amine N-methyltransferase (srtn) (EC 2.1.1.49), encoded by INMT. SAB seratonin methyltransferase
- serotonin(1+) + formaldehyde <=> H2O + 6-hydroxy-1,2,3,4-tetrahydro-beta-carboline in the cytosol. RE2129, no gene assigned. PMID 8891913.
- O2 + 5-hydroxy-L-tryptophan => 5-hydroxy-N-formylkynurenine in the cytosol. 5-Hydroxy-L-tryptophan:oxygen 2,3-dioxygenase (indole-decyclizing) (EC 1.13.11.52), encoded by IDO1. PMID 10564724. SAB. The E.C. number 1.13.11.42 has been deleted in 2006. Instead, replaced with E.C. 1.13.11.11 - tryptophan 2,3-dioxygenase. However, E.C. 1.13.11.11 is for the reaction L-tryptophan + O2 = N-formyl-L-kynurenine. For the reaction 5-Hydroxy-L-tryptophan (Cytosol) + O2 (Cytosol) <=> 5-Hydroxy-N-formylkynurenine, E.C. should be 1.13.11.52. Conclusion: Change E.C. to 1.13.11.52 (source: KEGG).
- O2 + L-tryptophan => N-formyl-L-kynurenine in the cytosol. L-Tryptophan:oxygen 2,3-oxidoreductase (decyclizing) (EC 1.13.11.11), encoded by (TDO2) or (IDO2) or (IDO1). PMID 8666386.
- H2O + N-formyl-L-kynurenine => H+ + Formate + L-kynurenine in the cytosol. N-Formyl-L-kynurenine amidohydrolase (EC 3.5.1.9), encoded by AFMID.
- H2O + L-kynurenine => H+ + L-alanine + anthranilate in the cytosol. kynureninase (EC 3.7.1.3), encoded by KYNU. PMID 9180257.
- O2 + H+ + NADPH + L-kynurenine => H2O + NADP+ + 3-hydroxy-L-kynurenine in the cytosol. kynurenine 3-monooxygenase (EC 1.14.13.9), encoded by KMO. PMID 9237672.
- 2-Oxoglutarate + 3-hydroxy-L-kynurenine => 4-(2-Amino-3-hydroxyphenyl)-2,4-dioxobutanoate + L-glutamate(1-) in the cytosol. 3-Hydroxy-L-kynurenine:2-oxoglutarate aminotransferase (EC 2.6.1.7), encoded by (AADAT) or (KYAT1) or (AADAT). PMID 13357462.
- H2O + Xanthurenic acid <=> 4-(2-Amino-3-hydroxyphenyl)-2,4-dioxobutanoate in the cytosol. Spontaneous reaction, no gene assigned. PMID 18124509, 6027578.
- 2-Oxoglutarate + L-kynurenine <=> H2O + L-glutamate(1-) + kynurenate in the cytosol. RE1233 (EC 2.6.1.7), encoded by KYAT1. PMID 10756023. IT - removed H[c] on right hand side
- 2-Oxoglutarate + 3-hydroxy-L-kynurenine <=> H2O + L-glutamate(1-) + Xanthurenic acid in the cytosol. RE2349 (EC 2.6.1.7), encoded by KYAT1. PMID 10559215, 8908429. IT - removed H[c] on right hand side even though no charged formula for Kegg compound but same as reaction RE1233C
- Xanthurenic acid <=> H+ + oxoxanthurenate in the cytosol. RE2594, no gene assigned. PMID 8908429, 8986443.
- 2-Oxoglutarate + 3-hydroxykynurenine-O-beta-D-glucoside <=> H2O + L-glutamate(1-) + xanthurenate-8-O-beta-D-glucoside in the cytosol. RE2596, no gene assigned. PMID 10409626.
- H+ + 3-hydroxy-L-kynurenine => CO2 + 3-Hydroxykynurenamine in the cytosol. 3-Hydroxykynurenamine decarboxy-lyase (EC 4.1.1.-), encoded by DDC. SAB made up name
- O2 + 3-Hydroxykynurenamine => Hydrogen peroxide + Ammonium + quinoline-4,8-diol in the cytosol. 3-Hydroxykynurenamine:oxygen oxidoreductase(deaminating)(flavin-containing) (EC 1.4.3.4), encoded by (MAOA) or (MAOB). PMID 15035803, 8920635, 9653080.
- H2O + 3-hydroxy-L-kynurenine => 3-hydroxyanthranilate + L-alanine in the cytosol. 3-Hydroxy-L-kynurenine hydrolase (EC 3.7.1.3), encoded by KYNU. PMID 9180257.
- O2 + 3-hydroxyanthranilate => H+ + cis,cis-2-amino-3-(3-oxoprop-1-enyl)but-2-enedioate in the cytosol. 3-hydroxyanthranilate 3,4-dioxygenase (EC 1.13.11.6), encoded by HAAO. PMID 7514594.
- H+ + cis,cis-2-amino-3-(3-oxoprop-1-enyl)but-2-enedioate => CO2 + 2-aminomuconate 6-semialdehyde(1-) in the cytosol. picolinic acid decarboxylase (EC 4.1.1.45), encoded by ACMSD. PMID 12140278.
- H2O + NAD+ + 2-aminomuconate 6-semialdehyde(1-) <=> 2 H+ + NADH + 2-aminomuconate(2-) in the cytosol. 2-Aminomuconate semialdehyde:NAD+ 6-oxidoreductase Tryptophan metabolism EC:1.2.1.32, no gene assigned.
- H2O + H+ + NADPH + 2-aminomuconate(2-) => Ammonium + NADP+ + 2-oxoadipate(2-) in the cytosol. 2-aminomuconate reductase (EC 1.5.1.-), no gene assigned. not sure about name NCD
- 2-Oxoglutarate [mitochondrion] + 2-oxoadipate(2-) [cytosol] <=> 2-Oxoglutarate [cytosol] + 2-oxoadipate(2-) [mitochondrion]. 2-oxoadipate shuttle (cytosol/mitochondria), encoded by SLC25A21. PMID 11083877. SAB PMID 11083877
- 2-Oxoglutarate + L-kynurenine => L-glutamate(1-) + 4-(2-aminophenyl)-2,4-dioxobutanoate in the cytosol. L-Kynurenine:2-oxoglutarate aminotransferase (EC 2.6.1.7), encoded by (AADAT) or (KYAT1) or (AADAT). PMID 15016471.
- 4-(2-aminophenyl)-2,4-dioxobutanoate => H2O + kynurenate in the cytosol. 4-(2-Aminophenyl)-2,4-dioxobutanoate dehydratase, no gene assigned. PMID 15016471, 16008534. SAB  name is a guess
- 2-aminomuconate 6-semialdehyde(1-) <=> H2O + H+ + Picolinic acid in the cytosol. RE0549, no gene assigned. PMID 9291104.
- cis,cis-2-amino-3-(3-oxoprop-1-enyl)but-2-enedioate => H2O + H+ + quinolinate(2-) in the cytosol. Quinolinate Synthase (Eukaryotic), no gene assigned. PMID 12140278. SAB mechanism is unclear non-enzymatic
- H2O + N-formyl-L-kynurenine => H+ + L-alanine + N-formylanthranilate in the cytosol. L-Formylkynurenine hydrolase (EC 3.7.1.3), encoded by KYNU. SAB changed to L form
- 2-Oxoglutarate + L-kynurenine <=> H2O + L-glutamate(1-) + kynurenate in the mitochondrion. RE1233 (EC 2.6.1.7), encoded by (AADAT) or (KYAT3). PMID 10756023. IT - fixed proton
- 2-Oxoglutarate + 3-hydroxy-L-kynurenine <=> H2O + L-glutamate(1-) + Xanthurenic acid in the mitochondrion. RE2349 (EC 2.6.1.7), encoded by AADAT. PMID 10559215, 8908429. IT - fixed proton
- NADP+ + 5-hydroxytryptophol <=> H+ + NADPH + (5-hydroxyindol-3-yl)acetaldehyde in the mitochondrion. RE1711 (EC 1.1.1.1), encoded by ADHFE1. PMID 10336614.
- H2O + NAD+ + (5-hydroxyindol-3-yl)acetaldehyde => 2 H+ + NADH + 5-Hydroxyindoleacetate in the mitochondrion. 5-Hydroxyindoleacetaldehyde:NAD+ oxidoreductase (mito) (EC 1.5.1.12), encoded by (ALDH4A1) or (ALDH1B1) or (ALDH4A1) or (ALDH2). PMID 11306106.
- H+ + NADH + 3-hydroxykynurenine-O-beta-D-glucoside <=> Ammonium + NAD+ + 4-(2-amino-3-hydroxyphenyl)-4-oxobutanoic acid O-glucoside in the cytosol. RE2442, no gene assigned. PMID 10409626.
- Reduced glutathione + 3-hydroxykynurenine-O-beta-D-glucoside <=> H2O + glutathionyl-3-hydroxykynurenine glucoside in the cytosol. RE2443 (EC 2.5.1.18), no gene assigned. PMID 10409626.
- Reduced glutathione + 3-hydroxykynurenine-O-beta-D-glucoside <=> H2O + glutathionyl-3-hydroxykynurenine glucoside in the mitochondrion. RE2443 (EC 2.5.1.18), encoded by (GSTZ1) or (MGST1) or (GSTK1). PMID 10409626.
- D-Mannose + L-tryptophan <=> H2O + 1-(1,2,3,4,5-pentahydroxypent-1-yl)-1,2,3,4-tetrahydro-beta-carboline-3-carboxylate in the cytosol. RE2476, no gene assigned. PMID 10493906.
- S-Adenosyl-L-methionine + beta-carboline => H+ + S-Adenosyl-L-homocysteine + Harman in the cytosol. RE2477, no gene assigned. PMID 1528988.
- S-Adenosyl-L-methionine + 5-hydroxytryptophol => H+ + S-Adenosyl-L-homocysteine + 5-methoxytryptophol in the cytosol. RE2562 (EC 2.1.1.6), no gene assigned. PMID 11821057, 7743212.

Genes: SLC25A21, HAAO, AADAT, KYAT1, DDC, MAOA, MAOB, AOX1, ALDH4A1, ALDH1B1, ALDH2, IDO1, KRT17, HADHA, HADHB, ACAT1, ASMT, ALDH1A1, ALDH1A2, ALDH7A1, ALDH9A1, ALDH3A2, AUH, ECHS1, ECH1, EHHADH, AFMID, GCDH, HSD17B10, HADH, HSD17B4, KYNU, KMO, CYP2C19, CYP1A1, CYP1B1, CYP1A2, ACMSD, AANAT, INMT, TPH1, TPH2, TDO2, IDO2, AOC1, AOC2, KYAT3, ADHFE1, GSTZ1, MGST1, GSTK1